Relations of Homo sapiens BLVRA in Comparative Toxicogenomics Database, through Pathway Commons
Gene-to-gene relations here were derived automatically, often by joining two papers through a shared chemical. They need not mean that one gene acts on the other.

BLVRA changes the state of PARP1 [PMID 15741166].
BLVRA controls expression of CYCS [PMID 15741166]; HMOX1 [PMID 15741166]; JUN [PMID 15741166]; TNFRSF10B [PMID 15741166]; TNFSF10 [PMID 15741166].
BLVRA has its expression controlled by NOG [PMID 27188386]; PPARA [PMID 19710929].
BLVRA has its state changed by OGA.
BLVRA is affected by (-)-epigallocatechin 3-gallate [PMID 22079256]; 17beta-hydroxy-17-methylestra-4,9,11-trien-3-one [PMID 17152098]; 2,3,7,8-tetrachlorodibenzodioxine [PMID 23152189, 33387578]; 3,3',5,5'-tetrabromobisphenol A [PMID 31675489]; 4,4'-sulfonyldiphenol [PMID 34186270]; Bisphenol B [PMID 34186270]; CGP 52608 [PMID 28238834]; N(alpha)-methyl-L-tryptophan [PMID 31054353]; S-(1,2-dichlorovinyl)-L-cysteine [PMID 35811015]; Vitamin E [PMID 19244175]; acrylamide [PMID 32763439]; aristolochic acid A [PMID 33212167]; benzo[a]pyrene [PMID 27901495, 35412187]; bisphenol A [PMID 31601247, 31675489, 34186270, 37567409]; bisphenol F [PMID 34186270]; cadmium atom [PMID 24284285, 35301059]; cadmium dichloride [PMID 24527689]; calcitriol [PMID 16002434]; copper(II) sulfate [PMID 19549813]; cyclosporin A [PMID 25562108]; dicrotophos [PMID 28302478]; diethylstilbestrol [PMID 36621641]; dorsomorphin [PMID 27188386]; enzyme inhibitor [PMID 23301498]; ethanol [PMID 35412187].
BLVRA is affected by formaldehyde [PMID 23649840]; fulvestrant [PMID 31601247]; ivermectin [PMID 32959892]; lipopolysaccharide [PMID 35811015]; ochratoxin A [PMID 32905824]; paracetamol [PMID 21420995]; pirinixic acid [PMID 19710929]; potassium chromate [PMID 22079256]; rotenone [PMID 33512557]; silicon dioxide [PMID 25895662]; sodium arsenite [PMID 15741166]; sodium dichromate [PMID 17685462]; sodium dodecyl sulfate [PMID 21469165]; sunitinib [PMID 31533062]; taurocholic acid [PMID 18706437]; temozolomide [PMID 31758290]; trichostatin A [PMID 26272509, 27188386]; urethane [PMID 28818685]; ursodeoxycholic acid [PMID 18706437]; valproic acid [PMID 23179753, 25979313, 27188386, 28001369, 29154799].
BLVRA is in a complex with RORA.